BQ 788
Rattus norvegicus, Comparative Toxicogenomics Database, MeSH C086539

BQ 788 results in decreased expression of protein:
- Ednrb, Ptgs2 (PMID 24462674)

BQ 788 results in increased expression of protein:
- Il2 (PMID 24462674)

Interactions in context:
- BQ 788 inhibits the reaction [AGT protein results in increased expression of MYL2 mRNA] (PMID 15007106)
- BQ 788 inhibits the reaction [AGT protein results in increased expression of NPPA mRNA] (PMID 15007106)
- BQ 788 inhibits the reaction [EDN1 protein results in decreased expression of AQP4 mRNA] (PMID 21259319)
- BQ 788 inhibits the reaction [EDN1 protein results in decreased expression of AQP9 mRNA] (PMID 21259319)
- BQ 788 inhibits the reaction [[EDN1 protein binds to and results in increased activity of EDNRB protein] which results in increased activity of NOS1 protein] (PMID 15245872)
- BQ 788 inhibits the reaction [EDN1 protein results in decreased secretion of Norepinephrine] (PMID 12184995)
- BQ 788 inhibits the reaction [EDN1 protein results in increased abundance of Nitric Oxide] (PMID 16380457)
- BQ 788 inhibits the reaction [EDN1 protein results in increased phosphorylation of STAT3 protein] (PMID 30670587)
- BQ 788 inhibits the reaction [EDN1 protein results in increased secretion of Norepinephrine] (PMID 14759557)
- [cyclo(Trp-Asp-Pro-Val-Leu) co-treated with BQ 788] inhibits the reaction [5,7-dihydroxy-6-methoxy-2-phenylchromen-4-one promotes the reaction [Lipopolysaccharides results in increased expression of EDN1 protein]] (PMID 26694894)
- BQ 788 inhibits the reaction [[EDN3 protein binds to and results in increased activity of EDNRB protein] which results in increased activity of NOS1 protein] (PMID 15245872)
- BQ 788 inhibits the reaction [EDN3 protein inhibits the reaction [PLA2G2A protein affects the uptake of Calcium]] (PMID 15695168)
- BQ 788 inhibits the reaction [EDN3 protein results in decreased secretion of Norepinephrine] (PMID 12184995)
- BQ 788 binds to and results in decreased activity of EDNRB protein (PMID 16151434, 21259319, 32710959)
- Celecoxib inhibits the reaction [BQ 788 results in decreased expression of EDNRB protein] (PMID 24462674)
- Celecoxib results in decreased susceptibility to [BQ 788 binds to and results in decreased activity of EDNRB protein] (PMID 24462674)
- Celecoxib inhibits the reaction [BQ 788 results in increased expression of IL2 protein] (PMID 24462674)
- [2-(2-amino-3-methoxyphenyl)-4H-1-benzopyran-4-one co-treated with BQ 788] results in decreased expression of LEP protein (PMID 16391412)
- BQ 788 inhibits the reaction [Phenylephrine results in increased expression of MYL2 mRNA] (PMID 15007106)
- BQ 788 inhibits the reaction [Oxygen deficiency results in increased expression of NOX1 mRNA] (PMID 34478853)
- BQ 788 inhibits the reaction [Oxygen deficiency results in increased expression of NOX1 protein] (PMID 34478853)
- BQ 788 inhibits the reaction [Oxygen deficiency results in increased expression of NOX4 mRNA] (PMID 34478853)
- BQ 788 inhibits the reaction [Oxygen deficiency results in increased expression of NOX4 protein] (PMID 34478853)
- BQ 788 inhibits the reaction [Phenylephrine results in increased expression of NPPA mRNA] (PMID 15007106)
- Celecoxib inhibits the reaction [BQ 788 results in decreased expression of PTGS2 protein] (PMID 24462674)
- [cyclo(Trp-Asp-Pro-Val-Leu) co-treated with BQ 788] inhibits the reaction [[5,7-dihydroxy-6-methoxy-2-phenylchromen-4-one co-treated with Lipopolysaccharides] results in increased phosphorylation of ROCK2 protein] (PMID 26694894)

Effects on cell and tissue processes:
- BQ 788 inhibits the reaction [Oxygen deficiency results in increased cellular metabolic process], in Pulmonary Artery, Myocytes, Smooth Muscle, Cells, Cultured (PMID 34478853)
- BQ 788 affects creatinine metabolic process, in Serum (PMID 24462674)
- Celecoxib inhibits the reaction [BQ 788 affects creatinine metabolic process], in Serum (PMID 24462674)
- BQ 788 affects inflammatory response, in Kidney (PMID 24462674)
- Celecoxib inhibits the reaction [BQ 788 affects inflammatory response], in Kidney (PMID 24462674)
- BQ 788 affects positive regulation of interleukin-2 production, in Kidney (PMID 24462674)
- Celecoxib inhibits the reaction [BQ 788 affects positive regulation of interleukin-2 production], in Kidney (PMID 24462674)
- BQ 788 inhibits the reaction [[Oxygen deficiency affects superoxide anion generation] which results in increased abundance of Superoxides], in Pulmonary Artery, Myocytes, Smooth Muscle, Cells, Cultured (PMID 34478853)
- BQ 788 affects urate metabolic process, in Serum (PMID 24462674)
- Celecoxib inhibits the reaction [BQ 788 affects urate metabolic process], in Serum (PMID 24462674)
- BQ 788 inhibits the reaction [EDN3 results in increased vasoconstriction], in Kidney Medulla (PMID 7769113)
- BQ 788 inhibits the reaction [Oxygen deficiency promotes the reaction [EDN1 protein results in increased vasoconstriction]], in Pulmonary Artery (PMID 34478853)
- BQ 788 inhibits the reaction [Particulate Matter promotes the reaction [EDN1 protein results in increased vasoconstriction]], in Coronary Vessels (PMID 19535675)
- BQ 788 inhibits the reaction [Vehicle Emissions promotes the reaction [EDN1 protein results in increased vasoconstriction]], in Coronary Vessels (PMID 19535675)
- BQ 788 results in decreased vasoconstriction, in Ileum, Blood Vessels (PMID 17414428)
- BQ 788 inhibits the reaction [5,7-dihydroxy-6-methoxy-2-phenylchromen-4-one inhibits the reaction [Lipopolysaccharides results in increased vasodilation]], in Mesenteric Arteries (PMID 26694894)
